Organism: Homo sapiens
Source: DisGeNet, disease

Members (25):
ACVR1, AR, BRAF, DLL3, ESR1, ESR2, FGFR1, HEY1, HEY2, HGF, HIF1A, KIAA1549, KRAS, LATS1, LATS2, MET, MMP3, MMP9, NCOA3, NDRG1, NF1, NOTCH1, NOTCH2, NTRK2, PTPN11

Category: Subependymal Giant Cell Astrocytoma